SynGO synapse annotation of Adgrb1
Organism: Rattus norvegicus
Type: Gene Ontology causal activity model
Rationale: 9/11/2017 Pim Fig. 7: BAI1 interacts with cell polarity machinery. Fig.9: Loss of BAI1 alters Rac1 activation and F-actin in hippocampal neurons. Fig.10: BAI1 interaction with Par3/Tiam1 is required for spinogenesis and Par3 localization. Fi.g11: BAI1 signals to Rac1 through Tiam1.. Experimental description: Experiments were done in mouse and rats Literal "Hippocampal neurons were cultured from E19 Long-Evans rats as described previously. "In utero electroporation was performed as described previously (Hedstrom et al.,2007). We introduced shRNA or vector plasmids together with pCx-EGFP (CAG promoterdriving EGFP expression) into ICR mice (Charles River) at E14. 9/11/2017 Pim - Overexpressed BAI1 protein is of human species; "Human BAI1 was obtained from Y. Nakamura (University of Tokyo) ". Since endogenous rat protein was also visualized annotation is made against rat species.
Gene products: Adgrb1

Annotated activities:
1. activity of Adgrb1 [RNAi, cell-based assay, confocal microscopy, direct assay, immunodetection assay, over expression analysis: PMID 23595754]
   part of: postsynaptic actin cytoskeleton organization (occurs in glutamatergic synapse (part of hippocampal formation)) [PMID 23595754]